Irf1 (MGI:MGI:96590)
GO-CAM causal activity model. Organism: Mus musculus.

Annotated activities:
- Irf1 has DNA binding [direct assay: PMID 14568984]
- Irf1 has DNA-binding transcription factor activity; input Tlr3; part of regulation of transcription by RNA polymerase II [sequence orthology: PMID 28894029]
- Irf1 has DNA-binding transcription factor activity; input C1ra [direct assay: PMID 17159910]
- Irf1 has DNA-binding transcription factor activity [direct assay: PMID 14568984]
- Irf1 acts causally upstream of or within CD8-positive, alpha-beta T cell differentiation (occurs in thymus) [mutant phenotype: PMID 11359801]
- Irf1 acts causally upstream of or within CD8-positive, alpha-beta T cell differentiation (occurs in spleen) [mutant phenotype: PMID 11359801]
- Irf1 acts causally upstream of or within toll-like receptor 3 signaling pathway [sequence orthology: PMID 28970238]
- Irf1 acts causally upstream of or within positive regulation of interleukin-12 production [mutant phenotype: PMID 14568984]
- Irf1 acts causally upstream of or within CD8-positive, alpha-beta T cell differentiation (occurs in blood) [mutant phenotype: PMID 11359801]
- Irf1 acts causally upstream of or within positive regulation of DNA-templated transcription [direct assay: PMID 14568984]
- Irf1 acts causally upstream of or within regulation of gene expression (occurs in CD8-positive, alpha-beta T cell; input Bcl2) [mutant phenotype: PMID 11359801]
- Irf1 acts causally upstream of or within positive regulation of transcription by RNA polymerase II (input C1ra) [direct assay: PMID 17159910]
- Irf1 has protein binding; input Cdk9 [physical interaction: PMID 23154982]
- Irf1 has protein binding; input Brd4 [physical interaction: PMID 23154982]
- Irf1 has sequence-specific DNA binding; input C1ra [direct assay: PMID 17159910]
Other statements:
- Irf1 (located in nucleus) [curator inference: PMID 14568984]